Pathway figure: Targeting to insulin resistance is illustrated and summarized
Paper: Targeting Insulin Resistance, Reactive Oxygen Species, Inflammation, Programmed Cell Death, ER Stress, and Mitochondrial Dysfunction for the Therapeutic Prevention of Free Fatty Acid-Induced Vascular Endothelial Lipotoxicity. Chong-Sun Khoi, et al. Antioxidants (Basel). 2024 Dec;13(12). PMC11673094, F7
Automatic matches of the figure's words to Homo sapiens gene names (unchecked): TLR4, IRS1, MYD88, TRAF6, ICAM1

Caption: Targeting to insulin resistance is illustrated and summarized. Clinopodium Chinense (CCE) inhibits the expression of toll-like receptor 4 (TLR4), which consequently suppresses MyD88/TRIF/TRAF 6 to affect phosphorylation of IRS-1 through inhibition of MAPK and NF-kB pathway. Cyanidin-3-O-glucoside (C3G) enhanced Nrf2 expression to suppress IKK and JNK, subsequently regulating phosphorylation of p-IRS to activate the Akt/eNOS pathway to restore NO production. Adiponectin (APN) inhibited the ROS/IKK-B pathway to modulate phosphorylation of IRS-1, which attenuated insulin resistance. Phlorizin inhibited SGLT1 and SGLT2 expression to activate the PI3K/Akt/eNOS pathway to restore NO generation. Glycyrrhiza glabra leaf methanolic extract (GGLME) restores phosphorylation of IRS-1 to activate the PI3K/Akt/eNOS pathway
